Ortholog: ribonuclease VapC10/19/32
KEGG ortholog K28260
Symbol: vapC10_19_32
EC: 3.1.-.-
